NME1-NME2 (Homo sapiens): relations recorded in Recon X
Pathway Commons derived these pairs by rule from the database's reactions. Any PMIDs belong to those reactions, and may not test the pair.

NME1-NME2 catalyses a step that follows the step catalysed by ACSL1 [PMID 1735445, 1988962, 2355017, 6361812, 7892212, 9784915 and 1 more]; ACSL3 [PMID 1735445, 1988962, 2355017, 6361812, 7892212, 9784915 and 1 more]; ACSL4 [PMID 1735445, 1988962, 2355017, 6361812, 7892212, 9784915 and 1 more]; ACSL5 [PMID 1735445, 1988962, 2355017, 6361812, 7892212, 9784915 and 1 more]; ADH1A [PMID 1968061, 3511062, 4436331, 8460164]; ADH1B [PMID 1968061, 3511062, 4436331, 8460164]; ADH1C [PMID 1968061, 3511062, 4436331, 8460164]; ADH4 [PMID 1968061, 3511062, 4436331, 8460164]; ADH5 [PMID 1968061, 3511062, 4436331, 8460164]; ADH6 [PMID 1968061, 3511062, 4436331, 8460164]; ADH7 [PMID 1968061, 3511062, 4436331, 8460164]; AK1; AK5 [PMID 9434148]; AK7; APRT [PMID 6014, 20958, 1296212, 3003500, 4383524, 4391087 and 12 more]; ASNS [PMID 1968061, 2564390, 2886907, 3511062]; ATP6V0A1 [PMID 10224039, 12628346]; ATP6V0A2 [PMID 10224039, 12628346]; ATP6V0A4 [PMID 10224039, 12628346]; ATP6V0B [PMID 10224039, 12628346]; ATP6V0C [PMID 10224039, 12628346]; ATP6V0D1 [PMID 10224039, 12628346]; ATP6V0D2 [PMID 10224039, 12628346]; ATP6V0E1 [PMID 10224039, 12628346]; ATP6V1A [PMID 10224039, 12628346].
NME1-NME2 catalyses a step that follows the step catalysed by ATP6V1B1 [PMID 10224039, 12628346]; ATP6V1B2 [PMID 10224039, 12628346]; ATP6V1C1 [PMID 10224039, 12628346]; ATP6V1C2 [PMID 10224039, 12628346]; ATP6V1D [PMID 10224039, 12628346]; ATP6V1E1 [PMID 10224039, 12628346]; ATP6V1E2 [PMID 10224039, 12628346]; ATP6V1F [PMID 10224039, 12628346]; ATP6V1G1 [PMID 10224039, 12628346]; ATP6V1G2 [PMID 10224039, 12628346]; ATP6V1G3 [PMID 10224039, 12628346]; ATP6V1H [PMID 10224039, 12628346]; BCAT1 [PMID 1968061, 3511062, 6933702, 9165094]; CAD [PMID 1968061, 3511062]; CFAP410 [PMID 1735445, 1988962, 2355017, 6361812, 7892212]; CRAT [PMID 1735445, 1988962, 2355017, 3759988, 6361812, 7892212 and 1 more]; CTPS2 [PMID 1968061, 3511062]; CYB5D1 [PMID 1296212, 3003500, 4762917, 4797019, 4822504, 5059882 and 4 more]; DTYMK [PMID 8967971, 10585400]; ELOVL1 [PMID 1735445, 1988962, 2355017, 6361812, 7892212, 10970790]; ENO2 [PMID 5939, 6626557, 8967971, 10585400]; ENO3 [PMID 5939, 6626557, 8967971, 10585400]; ENTPD1 [PMID 31912, 237878, 1968061, 3511062, 4380255, 8981046 and 3 more]; ENTPD2 [PMID 31912, 237878, 1968061, 3511062, 4380255, 8981046 and 3 more]; ENTPD3 [PMID 31912, 237878, 1968061, 3511062, 4380255, 8981046 and 3 more].
NME1-NME2 catalyses a step that follows the step catalysed by ENTPD8 [PMID 31912, 237878, 1968061, 3511062, 4380255, 8981046 and 3 more]; ESD [PMID 1968061, 3511062, 4436331, 8460164]; FTCD [PMID 1968061, 3511062, 12815595]; GFPT1 [PMID 1460020, 1968061, 3511062, 10198162, 11842094]; GFPT2 [PMID 1460020, 1968061, 3511062, 10198162, 11842094]; GLUL [PMID 1296212, 3003500, 4762917, 4797019, 4822504, 5059882 and 1 more]; GMPS [PMID 1968061, 3511062]; GOT1 [PMID 1968061, 2225456, 3346220, 3511062, 6930651, 7113743 and 2 more]; GPT [PMID 1296212, 1968061, 3003500, 3511062, 4762917, 4797019 and 6 more]; GPT2 [PMID 1296212, 1968061, 3003500, 3511062, 4762917, 4797019 and 6 more]; GPX2 [PMID 1968061, 3511062, 15802613, 17015272, 17015273]; GPX4 [PMID 1968061, 3511062, 15802613, 17015272, 17015273]; GSR [PMID 1968061, 3511062, 10708558]; GSS [PMID 1968061, 3511062]; GUK1; HACD1 [PMID 1296212, 1968061, 3003500, 3511062, 4762917, 4797019 and 8 more]; HACD2 [PMID 1296212, 1968061, 3003500, 3511062, 4762917, 4797019 and 8 more]; HAGH [PMID 1968061, 3511062, 8550579, 15117945]; HIBCH [PMID 1968061, 3511062]; HMGCR [PMID 1735445, 1988962, 2355017, 2991281, 6361812, 7892212]; HPRT1 [PMID 6014, 20958, 1296212, 3003500, 4383524, 4391087 and 12 more]; IDH1 [PMID 1735445, 1988962, 2355017, 6361812, 7892212]; IDH2 [PMID 1735445, 1988962, 2355017, 6361812, 7892212]; KYAT1 [PMID 1968061, 3511062, 8908429, 10559215, 10756023, 13357462 and 1 more]; LDHA [PMID 1296212, 2440048, 3003500, 4762917, 4797019, 4822504 and 6 more].
NME1-NME2 catalyses a step that follows the step catalysed by LDHAL6A [PMID 1296212, 2440048, 3003500, 4762917, 4797019, 4822504 and 6 more]; LDHAL6B [PMID 1296212, 2440048, 3003500, 4762917, 4797019, 4822504 and 6 more]; LDHB [PMID 1296212, 2440048, 3003500, 4762917, 4797019, 4822504 and 6 more]; LDHD [PMID 1296212, 3003500, 4762917, 4797019, 4822504, 5059882 and 5 more]; LGSN [PMID 1296212, 3003500, 4762917, 4797019, 4822504, 5059882 and 1 more]; MARK1 [PMID 1735445, 1988962, 2355017, 6361812, 7892212]; ME1 [PMID 1296212, 1993674, 3003500, 4762917, 4797019, 4822504 and 4 more]; MECR [PMID 1968061, 3511062, 9639574, 15845418, 16600197]; MPST [PMID 1296212, 3003500, 4762917, 4797019, 4822504, 4828222 and 4 more]; NADK; NADSYN1 [PMID 1968061, 3511062]; NME1 [PMID 8967971, 10585400]; NME2 [PMID 8967971, 10585400]; NME3 [PMID 8967971, 10585400]; NME6 [PMID 8967971, 10585400]; OPLAH [PMID 1968061, 3511062, 9751079]; PCK1 [PMID 8325643, 8967971, 10585400, 17211624, 17888579, 17888580]; PECR [PMID 1968061, 3511062, 9639574, 15845418, 16600197]; PFKL [PMID 1735445, 1988962, 2355017, 6361812, 7892212]; PFKM [PMID 1735445, 1988962, 2355017, 6361812, 7892212]; PFKP [PMID 1735445, 1988962, 2355017, 6361812, 7892212]; PPAT [PMID 1968061, 3511062, 8106516, 8380692, 9108165]; PPCDC [PMID 438652, 1735445, 1988962, 2355017, 6173037, 6361812 and 4 more]; SGPL1 [PMID 1459, 8132483, 14598172, 18406340]; SLC15A2 [PMID 1968061, 3511062, 12905028].
NME1-NME2 catalyses a step that follows the step catalysed by SLC16A3 [PMID 1296212, 3003500, 4762917, 4797019, 4822504, 5059882 and 13 more]; SLC16A7 [PMID 1296212, 3003500, 4762917, 4797019, 4822504, 5059882 and 14 more]; SLC1A1 [PMID 1968061, 3511062, 14530974]; SLC1A2 [PMID 1968061, 3511062, 14530974]; SLC1A4 [PMID 1968061, 3511062, 11824937, 14502423]; SLC1A5 [PMID 1296212, 3003500, 4762917, 4797019, 4822504, 5059882 and 2 more]; SLC1A6 [PMID 1968061, 3511062, 14530974]; SLC1A7 [PMID 1968061, 3511062, 14530974]; SLC25A12 [PMID 1968061, 3511062, 14598172]; SLC25A13 [PMID 1968061, 3511062, 14598172]; SLC25A18 [PMID 1968061, 3511062, 14598172]; SLC25A19 [PMID 1296212, 3003500, 4762917, 4797019, 4822504, 5059882 and 9 more]; SLC25A20 [PMID 1968061, 3511062, 10823827]; SLC25A22 [PMID 1968061, 3511062, 14598172]; SLC27A2 [PMID 1735445, 1988962, 2355017, 6361812, 7892212, 9784915 and 1 more]; SLC27A5 [PMID 1735445, 1988962, 2355017, 6361812, 6639941, 7892212]; SLC38A1 [PMID 1296212, 3003500, 4762917, 4797019, 4822504, 5059882 and 7 more]; SLC38A2 [PMID 1296212, 3003500, 4762917, 4797019, 4822504, 5059882 and 7 more]; SLC38A3 [PMID 1296212, 3003500, 4762917, 4797019, 4822504, 5059882 and 3 more]; SLC38A4 [PMID 1296212, 3003500, 4762917, 4797019, 4822504, 5059882 and 7 more]; SLC38A5 [PMID 1296212, 3003500, 4762917, 4797019, 4822504, 5059882 and 3 more]; SLC3A2 [PMID 1296212, 3003500, 4762917, 4797019, 4822504, 5059882 and 6 more]; SLC6A14 [PMID 1296212, 3003500, 4762917, 4797019, 4822504, 5059882 and 8 more]; SLC7A10 [PMID 1296212, 3003500, 4762917, 4797019, 4822504, 5059882 and 4 more]; SLC7A5 [PMID 1296212, 3003500, 4762917, 4797019, 4822504, 5059882 and 3 more].
NME1-NME2 catalyses a step that follows the step catalysed by SLC7A6 [PMID 1296212, 3003500, 4762917, 4797019, 4822504, 5059882 and 8 more]; SLC7A7 [PMID 1296212, 3003500, 4762917, 4797019, 4822504, 5059882 and 3 more]; SLC7A9 [PMID 1296212, 1968061, 3003500, 3511062, 4762917, 4797019 and 9 more]; SOAT1 [PMID 1735445, 1988962, 2355017, 6361812, 7892212, 8407899 and 1 more]; TCIRG1 [PMID 10224039, 12628346]; TMEM54 [PMID 1296212, 3003500, 4762917, 4797019, 4822504, 5059882 and 3 more]; UCK1 [PMID 1527001, 7864626, 8509416, 10449533, 11108725, 17180682]; UCK2 [PMID 1527001, 7864626, 8509416, 10449533, 11108725, 17180682]; UEVLD [PMID 1296212, 2440048, 3003500, 4762917, 4797019, 4822504 and 6 more].
NME1-NME2 catalyses a step that precedes the step catalysed by ACAA1 [PMID 1735445, 1988962, 2355017, 6361812, 7892212, 8584017]; ACAA2 [PMID 1735445, 1988962, 2355017, 6361812, 7892212, 8584017]; ACAT1 [PMID 1735445, 1988962, 2355017, 6361812, 7892212, 8584017]; ACAT2 [PMID 1735445, 1988962, 2355017, 6361812, 7892212, 8584017]; ACSL1 [PMID 1735445, 1988962, 2355017, 6361812, 7892212, 9784915 and 1 more]; ACSL3 [PMID 1735445, 1988962, 2355017, 6361812, 7892212, 9784915 and 1 more]; ACSL4 [PMID 1735445, 1988962, 2355017, 6361812, 7892212, 9784915 and 1 more]; ACSL5 [PMID 1735445, 1988962, 2355017, 6361812, 7892212, 9784915 and 2 more]; ADCY1 [PMID 1427768, 7860067, 7959689, 8076676, 10481931, 11299302 and 7 more]; ADCY10 [PMID 1427768, 7860067, 7959689, 8076676, 10481931, 11299302 and 7 more]; ADCY3 [PMID 1427768, 7860067, 7959689, 8076676, 10481931, 11299302 and 7 more]; ADCY4 [PMID 1427768, 7860067, 7959689, 8076676, 10481931, 11299302 and 7 more]; ADCY5 [PMID 1427768, 7860067, 7959689, 8076676, 10481931, 11299302 and 7 more]; ADCY6 [PMID 1427768, 7860067, 7959689, 8076676, 10481931, 11299302 and 7 more]; ADCY7 [PMID 1427768, 7860067, 7959689, 8076676, 10481931, 11299302 and 7 more]; ADCY9 [PMID 1427768, 7860067, 7959689, 8076676, 10481931, 11299302 and 7 more]; ADH1A [PMID 1968061, 3511062, 4436331, 8460164]; ADH1B [PMID 1968061, 3511062, 4436331, 8460164]; ADH1C [PMID 1968061, 3511062, 4436331, 8460164]; ADH4 [PMID 1968061, 3511062, 4436331, 8460164]; ADH5 [PMID 1968061, 3511062, 4436331, 8460164]; ADH6 [PMID 1968061, 3511062, 4436331, 8460164]; ADH7 [PMID 1968061, 3511062, 4436331, 8460164]; ANPEP [PMID 1968061, 3511062, 12675513]; APRT [PMID 6014, 20958, 4383524, 4391087, 7107625, 7107626 and 5 more].
NME1-NME2 catalyses a step that precedes the step catalysed by ATP6V0A1 [PMID 10224039, 12628346]; ATP6V0A2 [PMID 10224039, 12628346]; ATP6V0A4 [PMID 10224039, 12628346]; ATP6V0B [PMID 10224039, 12628346]; ATP6V0C [PMID 10224039, 12628346]; ATP6V0D1 [PMID 10224039, 12628346]; ATP6V0D2 [PMID 10224039, 12628346]; ATP6V0E1 [PMID 10224039, 12628346]; ATP6V1A [PMID 10224039, 12628346]; ATP6V1B1 [PMID 10224039, 12628346]; ATP6V1B2 [PMID 10224039, 12628346]; ATP6V1C1 [PMID 10224039, 12628346]; ATP6V1C2 [PMID 10224039, 12628346]; ATP6V1D [PMID 10224039, 12628346]; ATP6V1E1 [PMID 10224039, 12628346]; ATP6V1E2 [PMID 10224039, 12628346]; ATP6V1F [PMID 10224039, 12628346]; ATP6V1G1 [PMID 10224039, 12628346]; ATP6V1G2 [PMID 10224039, 12628346]; ATP6V1G3 [PMID 10224039, 12628346]; ATP6V1H [PMID 10224039, 12628346]; BCAT1 [PMID 1968061, 3511062, 6933702, 9165094]; CAD [PMID 6469715, 8967971, 10347152, 10585400]; CFAP410 [PMID 1735445, 1988962, 2355017, 6361812, 7892212]; CNDP1 [PMID 1296212, 3003500, 4762917, 4797019, 4822504, 4919261 and 5 more].
NME1-NME2 catalyses a step that precedes the step catalysed by CNDP2 [PMID 1296212, 3003500, 4762917, 4797019, 4822504, 4919261 and 5 more]; CRAT [PMID 1735445, 1988962, 2355017, 3759988, 6361812, 7892212 and 1 more]; DTYMK [PMID 8967971, 10585400]; ELOVL1 [PMID 1735445, 1988962, 2355017, 6361812, 7892212, 10970790]; ENO2 [PMID 5939, 6626557, 8967971, 10585400]; ENO3 [PMID 5939, 6626557, 8967971, 10585400]; ENTPD1 [PMID 31912, 237878, 1968061, 3511062, 4380255, 8981046 and 3 more]; ENTPD2 [PMID 31912, 237878, 1968061, 3511062, 4380255, 8981046 and 3 more]; ENTPD3 [PMID 31912, 237878, 1968061, 3511062, 4380255, 8981046 and 3 more]; ENTPD8 [PMID 31912, 237878, 1968061, 3511062, 4380255, 8981046 and 3 more]; ESD [PMID 1968061, 3511062, 4436331, 8460164]; FDFT1 [PMID 1318747, 1527001, 7864626, 8509416, 11108725, 17180682]; FPGS [PMID 1968061, 3511062, 10777604]; GAD1 [PMID 1924293, 1968061, 3511062, 8088791]; GAD2 [PMID 1924293, 1968061, 3511062, 8088791]; GCLC [PMID 1968061, 3511062]; GCLM [PMID 1968061, 3511062]; GGT1 [PMID 1296212, 1968061, 3003500, 3511062, 4762917, 4797019 and 4 more]; GLO1 [PMID 1968061, 3511062, 7684374, 8449929]; GLUL [PMID 1968061, 3511062]; GOT1 [PMID 1968061, 2225456, 3346220, 3511062, 6930651, 7113743 and 1 more]; GPT [PMID 1296212, 1968061, 3003500, 3511062, 4762917, 4797019 and 6 more]; GPT2 [PMID 1296212, 1968061, 3003500, 3511062, 4762917, 4797019 and 6 more]; GPX2 [PMID 1968061, 3511062, 15802613, 17015272, 17015273]; GPX4 [PMID 1968061, 3511062, 15802613, 17015272, 17015273].
NME1-NME2 catalyses a step that precedes the step catalysed by HADHB [PMID 1735445, 1988962, 2355017, 6361812, 7892212, 8584017]; HIBCH [PMID 1968061, 3511062]; HPRT1 [PMID 6014, 20958, 4383524, 4391087, 7107625, 7107626 and 5 more]; IDH1 [PMID 319948, 894284, 1296212, 1735445, 1988962, 2355017 and 11 more]; IDH2 [PMID 319948, 894284, 1296212, 1735445, 1988962, 2355017 and 11 more]; KYAT1 [PMID 1968061, 3511062, 8908429, 10559215, 10756023]; LAP3 [PMID 1968061, 3511062, 12675513]; LDHA [PMID 2440048, 8967971, 10585400, 11377399, 15240094]; LDHAL6A [PMID 2440048, 8967971, 10585400, 11377399, 15240094]; LDHAL6B [PMID 2440048, 8967971, 10585400, 11377399, 15240094]; LDHB [PMID 2440048, 8967971, 10585400, 11377399, 15240094]; LDHD [PMID 8967971, 10585400, 11955284, 12127981]; LGSN [PMID 1968061, 3511062]; MARK1 [PMID 1735445, 1988962, 2355017, 6361812, 7892212]; MECR [PMID 1968061, 3511062, 9639574, 15845418, 16600197]; MYO5B [PMID 1735445, 1988962, 2355017, 6361812, 7892212, 8584017]; NADK; NANS [PMID 8967971, 10585400, 10749855]; NME1 [PMID 8967971, 10585400]; NME2 [PMID 8967971, 10585400]; NME3 [PMID 8967971, 10585400]; NME6 [PMID 8967971, 10585400]; PECR [PMID 1968061, 3511062, 9639574, 15845418, 16600197]; PFKL [PMID 1735445, 1988962, 2355017, 6361812, 7892212]; PFKM [PMID 1735445, 1988962, 2355017, 6361812, 7892212].
NME1-NME2 catalyses a step that precedes the step catalysed by PFKP [PMID 1735445, 1988962, 2355017, 6361812, 7892212]; PLPBP [PMID 1296212, 3003500, 4762917, 4797019, 4822504, 5059882 and 1 more]; PPCDC [PMID 438652, 1735445, 1988962, 2355017, 6173037, 6361812 and 4 more]; PSAT1 [PMID 1968061, 3511062, 12633500]; SGPL1 [PMID 1459, 8132483, 14598172, 18406340]; SLC16A3 [PMID 7835905, 8476015, 8967971, 9425115, 9508842, 9649795 and 6 more]; SLC16A7 [PMID 7835905, 8476015, 8967971, 9425115, 9508842, 9649795 and 7 more]; SLC17A6 [PMID 1968061, 3511062, 11432869, 12811560, 15383652]; SLC17A7 [PMID 1968061, 3511062, 11432869, 12811560, 15383652]; SLC17A8 [PMID 1968061, 3511062, 11432869, 12811560, 15383652]; SLC1A4 [PMID 1296212, 3003500, 4762917, 4797019, 4822504, 5059882 and 2 more]; SLC1A5 [PMID 1296212, 3003500, 4762917, 4797019, 4822504, 5059882 and 2 more]; SLC25A12 [PMID 1968061, 3511062, 14598172]; SLC25A13 [PMID 1968061, 3511062, 14598172]; SLC25A18 [PMID 1968061, 3511062, 14598172]; SLC25A19 [PMID 8967971, 10585400, 11226231]; SLC25A22 [PMID 1968061, 3511062, 14598172]; SLC27A2 [PMID 1735445, 1988962, 2355017, 6361812, 7892212, 9784915 and 1 more]; SLC27A5 [PMID 1735445, 1988962, 2355017, 6361812, 6639941, 7892212]; SLC36A1 [PMID 1296212, 3003500, 4762917, 4797019, 4822504, 5059882 and 3 more]; SLC38A3 [PMID 1296212, 3003500, 4762917, 4797019, 4822504, 5059882 and 3 more]; SLC38A5 [PMID 1296212, 3003500, 4762917, 4797019, 4822504, 5059882 and 3 more]; SLC3A1 [PMID 1296212, 3003500, 4762917, 4797019, 4822504, 5059882 and 5 more]; SLC3A2 [PMID 1296212, 1968061, 3003500, 3511062, 4762917, 4797019 and 6 more]; SLC7A10 [PMID 1296212, 3003500, 4762917, 4797019, 4822504, 5059882 and 4 more].
NME1-NME2 catalyses a step that precedes the step catalysed by SLC7A11 [PMID 1968061, 3511062, 14770310]; SLC7A5 [PMID 1296212, 3003500, 4762917, 4797019, 4822504, 5059882 and 3 more]; SLC7A6 [PMID 1296212, 3003500, 4762917, 4797019, 4822504, 5059882 and 6 more]; SLC7A9 [PMID 1296212, 1968061, 3003500, 3511062, 4762917, 4797019 and 13 more]; TCIRG1 [PMID 10224039, 12628346]; TMEM54 [PMID 8967971, 10585400]; UCK1 [PMID 1527001, 7864626, 8509416, 10449533, 11108725, 17180682]; UCK2 [PMID 1527001, 7864626, 8509416, 10449533, 11108725, 17180682]; UEVLD [PMID 2440048, 8967971, 10585400, 11377399, 15240094].
NME1-NME2 controls consumption of (R)-carnitine [PMID 1735445, 1988962, 2355017, 6361812, 7892212]; 2-trans,6-trans-farnesyl diphosphate(3-) [PMID 1527001, 7864626, 8509416, 11108725, 17180682]; ADP; L-cysteinylglycine [PMID 1968061, 3511062]; L-glutamate(1-) [PMID 1968061, 3511062]; L-glutamine [PMID 1296212, 3003500, 4762917, 4797019, 4822504, 5059882 and 1 more]; arachidonoyl-CoA(4-) [PMID 1735445, 1988962, 2355017, 6361812, 7892212]; coenzyme A(4-) [PMID 1735445, 1988962, 2355017, 6361812, 7892212]; dTDP(3-) [PMID 8967971, 10585400]; dTTP(4-) [PMID 8967971, 10585400]; glutathionate(1-) [PMID 1968061, 3511062]; phosphoenolpyruvate [PMID 8967971, 10585400]; presqualene diphosphate(3-) [PMID 1527001, 7864626, 8509416, 11108725, 17180682]; pyruvate [PMID 1296212, 3003500, 4762917, 4797019, 4822504, 5059882 and 3 more].
NME1-NME2 controls production of (R)-carnitine [PMID 1735445, 1988962, 2355017, 6361812, 7892212]; 2-oxoglutaramate [PMID 1296212, 3003500, 4762917, 4797019, 4822504, 5059882 and 1 more]; 2-trans,6-trans-farnesyl diphosphate(3-) [PMID 1527001, 7864626, 8509416, 11108725, 17180682]; ATP(4-); L-alanine [PMID 1296212, 3003500, 4762917, 4797019, 4822504, 5059882 and 1 more]; L-cysteinylglycine [PMID 1968061, 3511062]; L-glutamate(1-) [PMID 1968061, 3511062]; arachidonoyl-CoA(4-) [PMID 1735445, 1988962, 2355017, 6361812, 7892212]; coenzyme A(4-) [PMID 1735445, 1988962, 2355017, 6361812, 7892212]; dTDP(3-) [PMID 8967971, 10585400]; dTTP(4-) [PMID 8967971, 10585400]; glutathionate(1-) [PMID 1968061, 3511062]; phosphoenolpyruvate [PMID 8967971, 10585400]; presqualene diphosphate(3-) [PMID 1527001, 7864626, 8509416, 11108725, 17180682]; pyruvate [PMID 8967971, 10585400].